Organism: Cladobotryum sp

Member: Non-canonical nonribosomal peptide synthetase FrzA, gene FrzA, UniProt A0A7T8F1L4, EC 1.2.1.101
  L-tyrosine + NADPH + ATP + H(+) => L-tyrosinal + AMP + diphosphate + NADP(+) [RHEA:57412] PMID:33372776
  Cofactors: pantetheine 4'-phosphate
  Function: Non-canonical nonribosomal peptide synthetase; part of the gene cluster that mediates the biosynthesis of the alkaloid (-)-FR901483, a potent immunosuppressant that shows efficacy in animal models and a probable inhibitor of purine nucleotide biosynthesis by targeting phosphoribosylpyrophosphate amidotransferase (PPAT) (PubMed:33372776). Within the pathway, FrzA catalyzes the reduction of L-tyrosine via its C-terminal reductase domain to produce L-tyrosinal (PubMed:33372776). The biosynthesis of (-)-FR901483 starts with the condensation of two L-tyrosines to yield (S,S)-dityrosyl-piperazine. This process occurs in 3 steps with the non-canonical nonribosomal peptide synthetase FrzA catalyzing the reduction of L-tyrosine into L-tyrosinal, the spontaneous condensation of 2 L-tyrosinal units, and the subsequent reduction by the NmrA-like family domain-containing oxidoreductase FrzB. The cytochrome P450 monooxygenase FrzC then performs coupling between N10 and C1' to morph the piperazine into a 1,4-diazabicyclo[3.2.1]octane spiro-fused to a 2,5-cyclohexadienone. The dienone portion is further reduced to cyclohexanone by the flavin-dependent reductase FrzD. The methyltranserases (MTs) FrzE and FrzF are then involved in the methylation at the C10' amine and the C4 phenolic oxygen, respectively. The order of the two MTs appear to be interchangeable. Cleavage of the C9-N10' bond by the dioxygenase FrzG then leads to formation of a conjugated iminium. In addition to the oxidation of C9, an additional dehydrogenation between C7 and C8 can occur to give a likely shunt product. The next biosynthetic step is the intramolecular aldol condensation catalyzed by the newly identified aldolase FrzH to yield an aza-tricyclic product with the formation of a C9-C3' bond (PubMed:33372776). The short-chain dehydrogenase/reductase FrzI then produces dephospho-(-)-FR901483 that is phosphorylated at C4'-OH into (-)-FR901483 by the phosphotransferase FrzJ (PubMed:33372776).
  Evidence for the pathway: experimental (PMID:33372776)
Member: Dioxygenase FrzG, gene FrzA, UniProt A0A7T8F1J7, EC 1.14.11.-
  (1S,4S)-4-[(4-methoxyphenyl)methyl]-2-methyl-2,5-diazaspiro[bicyclo[3.2.1]octane-6,1'-cyclohexan]-4'-one + 2-oxoglutarate + O2 => (2S)-3-(4-methoxyphenyl)-2-[(3S)-3-(methylamino)-8-oxo-1-azaspiro[4.5]decan-1-yl]propanal + succinate + CO2 [RHEA:83603] PMID:33372776
  Cofactors: Fe cation
  Function: Dioxygenase; part of the gene cluster that mediates the biosynthesis of the alkaloid (-)-FR901483, a potent immunosuppressant that shows efficacy in animal models and a probable inhibitor of purine nucleotide biosynthesis by targeting phosphoribosylpyrophosphate amidotransferase (PPAT) (PubMed:33372776). Within the pathway, FrzG cleaves the C9-N10' bond to yield a conjugated iminium. FrzG is also able to catalyze the dehydrogenation between C7 and C8 which leads to a shunt product (PubMed:33372776). The biosynthesis of (-)-FR901483 starts with the condensation of two L-tyrosines to yield (S,S)-dityrosyl-piperazine. This process occurs in 3 steps with the non-canonical nonribosomal peptide synthetase FrzA catalyzing the reduction of L-tyrosine into L-tyrosinal, the spontaneous condensation of 2 L-tyrosinal units, and the subsequent reduction by the NmrA-like family domain-containing oxidoreductase FrzB. The cytochrome P450 monooxygenase FrzC then performs coupling between N10 and C1' to morph the piperazine into a 1,4-diazabicyclo[3.2.1]octane spiro-fused to a 2,5-cyclohexadienone. The dienone portion is further reduced to cyclohexanone by the flavin-dependent reductase FrzD. The methyltranserases (MTs) FrzE and FrzF are then involved in the methylation at the C10' amine and the C4 phenolic oxygen, respectively. The order of the two MTs appear to be interchangeable. Cleavage of the C9-N10' bond by the dioxygenase FrzG then leads to formation of a conjugated iminium. In addition to the oxidation of C9, an additional dehydrogenation between C7 and C8 can occur to give a likely shunt product. The next biosynthetic step is the intramolecular aldol condensation catalyzed by the newly identified aldolase FrzH to yield an aza-tricyclic product with the formation of a C9-C3' bond (PubMed:33372776). The short-chain dehydrogenase/reductase FrzI then produces dephospho-(-)-FR901483 that is phosphorylated at C4'-OH into (-)-FR901483 by the phosphotransferase FrzJ (PubMed:33372776).
  Evidence for the pathway: experimental (PMID:33372776)
Member: NmrA-like family domain-containing oxidoreductase FrzB, gene FrzB, UniProt A0A7T8F1M6, EC 1.5.1.-
  4-{[(2S,5S)-5-[(4-hydroxyphenyl)methyl]-2,5-dihydropyrazin-2-yl]methyl}phenol + 2 NADPH + 2 H(+) => (S,S)-2,5-di-(p-hydroxybenzyl)piperazine + 2 NADP(+) [RHEA:62928] PMID:33372776
  Evidence for the pathway: experimental (PMID:33372776)
Member: Cytochrome P450 monooxygenase FrzC, gene FrzC, UniProt A0A7T8F1I4, EC 1.14.14.-
  (S,S)-2,5-di-(p-hydroxybenzyl)piperazine + reduced [NADPH--hemoprotein reductase] + O2 => (1S,4S)-4-[(4-hydroxyphenyl)methyl]-2,5-diazaspiro[bicyclo[3.2.1]octane-6,1'-cyclohexane]-2',5'-dien-4'-one + oxidized [NADPH--hemoprotein reductase] + 2 H2O + H(+) [RHEA:83579] PMID:33372776
  Cofactors: heme
  Location: Membrane; Single-pass membrane protein
  Function: Cytochrome P450 monooxygenase; part of the gene cluster that mediates the biosynthesis of the alkaloid (-)-FR901483, a potent immunosuppressant that shows efficacy in animal models and a probable inhibitor of purine nucleotide biosynthesis by targeting phosphoribosylpyrophosphate amidotransferase (PPAT) (PubMed:33372776). Within the pathway, FrzC catalyzes the coupling between N10 and C1' to produce a 1,4-diazabicyclo[3.2.1]octane spiro-fused to a 2,5-cyclohexadienone. FrzC probably first catalyzes homolysis of the N-H bond to generate the N10 radical which is followed by an O-H abstraction to give the phenolic radical which can be delocalized to C1'. Radical coupling between N10 and C1' then forms (PubMed:33372776). The biosynthesis of (-)-FR901483 starts with the condensation of two L-tyrosines to yield (S,S)-dityrosyl-piperazine. This process occurs in 3 steps with the non-canonical nonribosomal peptide synthetase FrzA catalyzing the reduction of L-tyrosine into L-tyrosinal, the spontaneous condensation of 2 L-tyrosinal units, and the subsequent reduction by the NmrA-like family domain-containing oxidoreductase FrzB. The cytochrome P450 monooxygenase FrzC then performs coupling between N10 and C1' to morph the piperazine into a 1,4-diazabicyclo[3.2.1]octane spiro-fused to a 2,5-cyclohexadienone. The dienone portion is further reduced to cyclohexanone by the flavin-dependent reductase FrzD. The methyltranserases (MTs) FrzE and FrzF are then involved in the methylation at the C10' amine and the C4 phenolic oxygen, respectively. The order of the two MTs appear to be interchangeable. Cleavage of the C9-N10' bond by the dioxygenase FrzG then leads to formation of a conjugated iminium. In addition to the oxidation of C9, an additional dehydrogenation between C7 and C8 can occur to give a likely shunt product. The next biosynthetic step is the intramolecular aldol condensation catalyzed by the newly identified aldolase FrzH to yield an aza-tricyclic product with the formation of a C9-C3' bond (PubMed:33372776). The short-chain dehydrogenase/reductase FrzI then produces dephospho-(-)-FR901483 that is phosphorylated at C4'-OH into (-)-FR901483 by the phosphotransferase FrzJ (PubMed:33372776).
  Evidence for the pathway: experimental (PMID:33372776)
Member: N-methyltransferase FrzE, gene FrzE, UniProt A0A7T8F1L3, EC 2.1.1.-
  (1S,4S)-4-[(4-hydroxyphenyl)methyl]-2,5-diazaspiro[bicyclo[3.2.1]octane-6,1'-cyclohexan]-4'-one + S-adenosyl-L-methionine => (1S,4S)-4-[(4-hydroxyphenyl)methyl]-2-methyl-2,5-diazaspiro[bicyclo[3.2.1]octane-6,1'-cyclohexan]-4'-one + S-adenosyl-L-homocysteine + H(+) [RHEA:83587] PMID:33372776
  (1S,4S)-4-[(4-methoxyphenyl)methyl]-2,5-diazaspiro[bicyclo[3.2.1]octane-6,1'-cyclohexan]-4'-one + S-adenosyl-L-methionine => (1S,4S)-4-[(4-methoxyphenyl)methyl]-2-methyl-2,5-diazaspiro[bicyclo[3.2.1]octane-6,1'-cyclohexan]-4'-one + S-adenosyl-L-homocysteine + H(+) [RHEA:83599] PMID:33372776
  Evidence for the pathway: experimental (PMID:33372776)
Member: O-methyltransferase FrzF, gene FrzF, UniProt A0A7T8J1Z8, EC 2.1.1.-
  (1S,4S)-4-[(4-hydroxyphenyl)methyl]-2,5-diazaspiro[bicyclo[3.2.1]octane-6,1'-cyclohexan]-4'-one + S-adenosyl-L-methionine => (1S,4S)-4-[(4-methoxyphenyl)methyl]-2,5-diazaspiro[bicyclo[3.2.1]octane-6,1'-cyclohexan]-4'-one + S-adenosyl-L-homocysteine + H(+) [RHEA:83591] PMID:33372776
  (1S,4S)-4-[(4-hydroxyphenyl)methyl]-2-methyl-2,5-diazaspiro[bicyclo[3.2.1]octane-6,1'-cyclohexan]-4'-one + S-adenosyl-L-methionine => (1S,4S)-4-[(4-methoxyphenyl)methyl]-2-methyl-2,5-diazaspiro[bicyclo[3.2.1]octane-6,1'-cyclohexan]-4'-one + S-adenosyl-L-homocysteine + H(+) [RHEA:83595] PMID:33372776
  Function: O-methyltransferase; part of the gene cluster that mediates the biosynthesis of the alkaloid (-)-FR901483, a potent immunosuppressant that shows efficacy in animal models and a probable inhibitor of purine nucleotide biosynthesis by targeting phosphoribosylpyrophosphate amidotransferase (PPAT) (PubMed:33372776). Within the pathway, FrzF methylates the phenolic oxygen at position C4 (PubMed:33372776). The biosynthesis of (-)-FR901483 starts with the condensation of two L-tyrosines to yield (S,S)-dityrosyl-piperazine. This process occurs in 3 steps with the non-canonical nonribosomal peptide synthetase FrzA catalyzing the reduction of L-tyrosine into L-tyrosinal, the spontaneous condensation of 2 L-tyrosinal units, and the subsequent reduction by the NmrA-like family domain-containing oxidoreductase FrzB. The cytochrome P450 monooxygenase FrzC then performs coupling between N10 and C1' to morph the piperazine into a 1,4-diazabicyclo[3.2.1]octane spiro-fused to a 2,5-cyclohexadienone. The dienone portion is further reduced to cyclohexanone by the flavin-dependent reductase FrzD. The methyltranserases (MTs) FrzE and FrzF are then involved in the methylation at the C10' amine and the C4 phenolic oxygen, respectively. The order of the two MTs appear to be interchangeable. Cleavage of the C9-N10' bond by the dioxygenase FrzG then leads to formation of a conjugated iminium. In addition to the oxidation of C9, an additional dehydrogenation between C7 and C8 can occur to give a likely shunt product. The next biosynthetic step is the intramolecular aldol condensation catalyzed by the newly identified aldolase FrzH to yield an aza-tricyclic product with the formation of a C9-C3' bond (PubMed:33372776). The short-chain dehydrogenase/reductase FrzI then produces dephospho-(-)-FR901483 that is phosphorylated at C4'-OH into (-)-FR901483 by the phosphotransferase FrzJ (PubMed:33372776).
  Evidence for the pathway: experimental (PMID:33372776)
Member: Aldolase FrzH, gene FrzH, UniProt A0A7T8F1L1, EC 5.5.1.-
  (2S)-3-(4-methoxyphenyl)-2-[(3S)-3-(methylamino)-8-oxo-1-azaspiro[4.5]decan-1-yl]propanal => (1S,3S,6S,7S,8R)-7-hydroxy-6-[(4-methoxyphenyl)methyl]-3-(methylamino)-5-azatricyclo[6.3.1.0(1,5)]dodecan-9-one [RHEA:83607] PMID:33372776
  Function: Aldolase; part of the gene cluster that mediates the biosynthesis of the alkaloid (-)-FR901483, a potent immunosuppressant that shows efficacy in animal models and a probable inhibitor of purine nucleotide biosynthesis by targeting phosphoribosylpyrophosphate amidotransferase (PPAT) (PubMed:33372776). Within the pathway, FrzH is a new kind of aldolase with no similarities to known aldolases, and which catalyzes the intramolecular aldol condensation via formation of a C9-C3' bond to yield an aza-tricyclic product (PubMed:33372776). The biosynthesis of (-)-FR901483 starts with the condensation of two L-tyrosines to yield (S,S)-dityrosyl-piperazine. This process occurs in 3 steps with the non-canonical nonribosomal peptide synthetase FrzA catalyzing the reduction of L-tyrosine into L-tyrosinal, the spontaneous condensation of 2 L-tyrosinal units, and the subsequent reduction by the NmrA-like family domain-containing oxidoreductase FrzB. The cytochrome P450 monooxygenase FrzC then performs coupling between N10 and C1' to morph the piperazine into a 1,4-diazabicyclo[3.2.1]octane spiro-fused to a 2,5-cyclohexadienone. The dienone portion is further reduced to cyclohexanone by the flavin-dependent reductase FrzD. The methyltranserases (MTs) FrzE and FrzF are then involved in the methylation at the C10' amine and the C4 phenolic oxygen, respectively. The order of the two MTs appear to be interchangeable. Cleavage of the C9-N10' bond by the dioxygenase FrzG then leads to formation of a conjugated iminium. In addition to the oxidation of C9, an additional dehydrogenation between C7 and C8 can occur to give a likely shunt product. The next biosynthetic step is the intramolecular aldol condensation catalyzed by the newly identified aldolase FrzH to yield an aza-tricyclic product with the formation of a C9-C3' bond (PubMed:33372776). The short-chain dehydrogenase/reductase FrzI then produces dephospho-(-)-FR901483 that is phosphorylated at C4'-OH into (-)-FR901483 by the phosphotransferase FrzJ (PubMed:33372776).
  Evidence for the pathway: experimental (PMID:33372776)
Member: Short-chain dehydrogenase/reductase FrzI, gene FrzI, UniProt A0A7T8F1N2, EC 1.1.1.-
  (1S,3S,6S,7S,8R)-7-hydroxy-6-[(4-methoxyphenyl)methyl]-3-(methylamino)-5-azatricyclo[6.3.1.0(1,5)]dodecan-9-one + NADPH + H(+) => (1S,3S,6S,7S,8S,9S)-6-[(4-methoxyphenyl)methyl]-3-(methylamino)-5-azatricyclo[6.3.1.0(1,5)]dodecane-7,9-diol + NADP(+) [RHEA:83611] PMID:33372776
  Evidence for the pathway: experimental (PMID:33372776)
Member: Phosphotransferase FrzJ, gene FrzJ, UniProt A0A7T8F1J6, EC 2.7.1.-
  (1S,3S,6S,7S,8S,9S)-6-[(4-methoxyphenyl)methyl]-3-(methylamino)-5-azatricyclo[6.3.1.0(1,5)]dodecane-7,9-diol + ATP => (-)-FR901483 + ADP + 2 H(+) [RHEA:83615] PMID:33372776
  Evidence for the pathway: experimental (PMID:33372776)

Pathway: Secondary metabolite biosynthesis in Cladobotryum sp.
